Golgin subfamily A member 5 (gene GOLGA5, UniProt Q8TBA6, HMDBP08436, locus 14q); also called Cell proliferation-inducing gene 31 protein, Golgin-84, Protein Ret-II, RET-fused gene 5 protein

Organism: Homo sapiens
Location: Golgi apparatus membrane; Single-pass type IV membrane protein
General function: Replication, recombination and repair
Specific function: Involved in maintaining Golgi structure. Stimulates the formation of Golgi stacks and ribbons. Involved in intra-Golgi retrograde transport
Domains: Golgin_A5 (PF09787)

Associated metabolites
Guanosine triphosphate

References
PMID 15489334, PMID 15592455, PMID 18669648, PMID 17081983, PMID 12508121, PMID 15144186, PMID 2734021, PMID 9915833, PMID 9443391, PMID 12538640, PMID 15718469